# C1y-C2b:C1x-*:C1b+C1y-C1b+C2b; C1y-C2b:C1x-*:C1y+R-C2b+R
KEGG reaction class RC00927 (atom-type changes at the reaction centre, the different atoms and the matched atoms)

[Substrate-product pairs]
  Phospholipid olefinic fatty acid / Phospholipid cyclopropane fatty acid

[Reactions]
  S-Adenosyl-L-methionine + Phospholipid olefinic fatty acid <=> S-Adenosyl-L-homocysteine + Phospholipid cyclopropane fatty acid (R03411)
